Variant: COX4I1 mutation
KEGG variant 1327v1, Homo sapiens
Type: 
Gene: COX4I1  cytochrome c oxidase subunit 4I1

Variations
mutations; OmimVar: 123864

Networks
Thermogenesis (nt06529)

Diseases
Cytochrome c oxidase (COX) deficiency (H01368)

References
Abu-Libdeh B et al. Mutation in the COX4I1 gene is associated with short stature, poor weight gain and increased chromosomal breaks, simulating Fanconi anemia. Eur J Hum Genet 25:1142-1146 (2017) PMID:28766551
